ITGB7: innate immunity interactions
Curated in InnateDB. Organism: Homo sapiens.

- Dab2 physically interacts with ITGB7 (physical interaction). pull down, PMID 12606711
- ITGA9 interacts with ITGB7 (physical association). anti bait coimmunoprecipitation, B cell, B-lymphoblastoid cell line, PMID 21060781
- ITGB7 interacts with EED (physical association). two hybrid, PMID 9765275; affinity chromatography technology, PMID 9765275
- ITGB7 interacts with PRDM1 (physical association; ITGB7 dna). chromatin immunoprecipitation assay, B cell, plasmacytoma cell line, PMID 20421211
- ITGB7 physically interacts with DOK1 (physical interaction). pull down, PMID 12606711
- ITGB7 physically interacts with Dab1 (physical interaction). pull down, PMID 12606711
- ITGB7 physically interacts with GULP1 (physical interaction). pull down, PMID 12606711
- ITGB7 physically interacts with RABGAP1 (physical interaction). pull down, PMID 12606711
- ITGB7 physically interacts with Shc1 (physical interaction). pull down, PMID 12606711
- ITGB7 physically interacts with Tln1 (physical interaction). pull down, PMID 12606711
- Numb physically interacts with ITGB7 (physical interaction). pull down, PMID 12606711
- SMAD4 physically interacts with ITGB7 (physical interaction). pull down, PMID 12606711
- TENC1 physically interacts with ITGB7 (physical interaction). pull down, PMID 12606711